Curated chemical-gene interactions, Comparative Toxicogenomics Database
Organism: Mus musculus

Effects on cell and tissue processes:
- [aristolochic acid I affects amino acid metabolic process] which results in increased abundance of the compound, in Serum (PMID 39098565)

Compound: valyllysine (MeSH C074992)
